Organism: Desulfotalea psychrophila (strain LSv54 / DSM 12343)

Sub-pathway: N-acetyl-alpha-D-glucosamine 1-phosphate from alpha-D-glucosamine 6-phosphate (route II)
Step 2 of 2: Bifunctional protein GlmU, gene glmU (DP1737), UniProt Q6AMF9, EC 2.7.7.23, 2.3.1.157
  alpha-D-glucosamine 1-phosphate + acetyl-CoA = N-acetyl-alpha-D-glucosamine 1-phosphate + CoA + H(+) [RHEA:13725]
  N-acetyl-alpha-D-glucosamine 1-phosphate + UTP + H(+) = UDP-N-acetyl-alpha-D-glucosamine + diphosphate [RHEA:13509]
  Cofactors: Mg(2+)
  Location: Cytoplasm
  Function: Catalyzes the last two sequential reactions in the de novo biosynthetic pathway for UDP-N-acetylglucosamine (UDP-GlcNAc). The C-terminal domain catalyzes the transfer of acetyl group from acetyl coenzyme A to glucosamine-1-phosphate (GlcN-1-P) to produce N-acetylglucosamine-1-phosphate (GlcNAc-1-P), which is converted into UDP-GlcNAc by the transfer of uridine 5-monophosphate (from uridine 5-triphosphate), a reaction catalyzed by the N-terminal domain (By similarity).

Sub-pathway: UDP-N-acetyl-alpha-D-glucosamine from N-acetyl-alpha-D-glucosamine 1-phosphate
Step 1 of 1: Bifunctional protein GlmU, gene glmU (DP1737), UniProt Q6AMF9, EC 2.7.7.23, 2.3.1.157
  alpha-D-glucosamine 1-phosphate + acetyl-CoA = N-acetyl-alpha-D-glucosamine 1-phosphate + CoA + H(+) [RHEA:13725]
  N-acetyl-alpha-D-glucosamine 1-phosphate + UTP + H(+) = UDP-N-acetyl-alpha-D-glucosamine + diphosphate [RHEA:13509]
  Cofactors: Mg(2+)
  Location: Cytoplasm

Pathway: UDP-N-acetyl-alpha-D-glucosamine biosynthesis (nucleotide-sugar biosynthesis) in Desulfotalea psychrophila (strain LSv54 / DSM 12343).
